Organism: Homo sapiens
Source: miRTarBase
Content: experimentally tested microRNA to target interactions; genes are those of the organism named

Weak evidence from HITS-CLIP, PMID 19536157 (9):
ABCG5, CYP3A5, F9, GYS1, KLHL26, LSM10, PDE1B, RASSF2, ZNF486

Weak evidence from HITS-CLIP, PMID 23313552 (7):
- ACSM2B (acyl-CoA synthetase medium chain family member 2B)
- CNKSR3 (CNKSR family member 3)
- HNRNPA1 (heterogeneous nuclear ribonucleoprotein A1)
- HNRNPA1L2 (heterogeneous nuclear ribonucleoprotein A1 like 2)
- MTA1 (metastasis associated 1)
- PDPK1 (3-phosphoinositide dependent protein kinase 1)
- ZNF544 (zinc finger protein 544)

Weak evidence from HITS-CLIP, PMID 23824327 (28):
EPHB3 THBS2 DEPTOR MAGEB4 RHOG LILRB2 SSBP2 PDE3A NCK1 FAM216B DCLK3 SYTL4 C2CD2L SERPINF2 ACSM2A DTWD2 MED18 P2RX7 TLX1 ADPRH SLC27A4 ZNF175 FBXL16 C1R SYNRG
RNF157 TBXA2R LTF

Weak evidence from HITS-CLIP, PMID 24906430 (1):
ZNF790

Weak evidence from HITS-CLIP, PMID 27418678 (3):
LAX1 SEZ6 TNFRSF21

Weak evidence from HITS-CLIP, PMID 28735896 (1):
ANXA6

Weak evidence from PAR-CLIP, PMID 20371350 (5):
ZNF286B, ZNF487, ZFP1, ZNF415, ZNF286A

Weak evidence from PAR-CLIP, PMID 21572407 (6):
- ZNF264 (zinc finger protein 264)
- SPTLC1 (serine palmitoyltransferase long chain base subunit 1)
- TNPO1 (transportin 1)
- AKAP10 (A-kinase anchoring protein 10)
- AKT1 (AKT serine/threonine kinase 1)
- APIP (APAF1 interacting protein)

Weak evidence from PAR-CLIP, PMID 22012620 (4):
IGF1R, PATZ1, PEX5L, RBM47

Weak evidence from PAR-CLIP, PMID 22100165 (4):
HLA-DOA, IHH, ZNRF2, POFUT1

Weak evidence from PAR-CLIP, PMID 23446348 (11):
- SENP1 (SUMO specific peptidase 1)
- RTL8A (retrotransposon Gag like 8A)
- FOXN2 (forkhead box N2)
- MRGBP (MRG domain binding protein)
- DDX3X (DEAD-box helicase 3 X-linked)
- ZNF772 (zinc finger protein 772)
- ACTN4 (actinin alpha 4)
- A1CF (APOBEC1 complementation factor)
- ZNF616 (zinc finger protein 616)
- ARL5B (ARF like GTPase 5B)
- ZFP69B (ZFP69 zinc finger protein B)

Weak evidence from PAR-CLIP, PMID 23592263 (5):
- ABCC6 (ATP binding cassette subfamily C member 6)
- CCND1 (cyclin D1)
- CYP1A1 (cytochrome P450 family 1 subfamily A member 1)
- SF3B3 (splicing factor 3b subunit 3)
- SLC30A1 (solute carrier family 30 member 1)

Weak evidence from PAR-CLIP, PMID 23708386 (1):
- EDN3 (endothelin 3)

Weak evidence from PAR-CLIP, PMID 26701625 (7):
CASTOR2, CLU, CXCL5, HLA-C, HMGA2, RBM20, TRAF7

Weak evidence from PAR-CLIP, PMID 27292025 (2):
- CEP57 (centrosomal protein 57)
- PPEF1 (protein phosphatase with EF-hand domain 1)

microRNA: hsa-miR-3191-5p
